Reaction: dTDP-4-dehydro-3-methyl-2,6-dideoxy-beta-L-glucose (MNXM5144) = dTDP-3-methyl-4-oxo-2,6-dideoxy-D-glucose (MNXM722972)
Mass and charge balanced.
Compounds:
- dTDP-4-dehydro-3-methyl-2,6-dideoxy-beta-L-glucose (MNXM5144; chebi:27498), C17H26N2O14P2, charge 0, SMILES CC1=CN([C@H]2C[C@H](O)[C@@H](COP(=O)(O)OP(=O)(O)O[C@@H]3C[C@@](C)(O)C(=O)[C@H](C)O3)O2)C(=O)NC1=O
- dTDP-3-methyl-4-oxo-2,6-dideoxy-D-glucose (MNXM722972; chebi:81464), C17H26N2O14P2, charge 0, SMILES CC1=CN([C@H]2C[C@H](O)[C@@H](COP(=O)(O)OP(=O)(O)O[C@@H]3C[C@@](C)(O)C(=O)[C@@H](C)O3)O2)C(=O)NC1=O

The same reaction in each source database:
- KEGG: dTDP-3-methyl-4-oxo-2,6-dideoxy-D-glucose <=> dTDP-3-methyl-4-oxo-2,6-dideoxy-L-allose
- MetaCyc: dTDP-4-dehydro-3-C-methyl-2,6-dideoxy-beta-L-allose => dTDP-4-dehydro-3-C-methyl-2,6-dideoxy-beta-L-galactose
- ModelSEED: dTDP-(2R,4R,6S)-4,6-dihydroxy-2,4-dimethyloxan-3-one = dTDP-(2S,4R,6S)-4,6-dihydroxy-2,4-dimethyloxan-3-one

Names: dTDP-3-methyl-4-oxo-2,6-dideoxy-D-glucose 5-epimerase; dTDP-4-dehydro-3-C-methyl-2,6-dideoxy-alpha-L-allose 5-epimerase; RXN-12942.c
EC numbers: 5.1.3; 5.1.3.-
Source identifiers: KEGG R08934, MetaCyc RXN-12942, ModelSEED rxn23265
MetaNetX MNXR139655
